SynGO synapse annotation of Eif4g2
Organism: Mus musculus
Type: Gene Ontology causal activity model
Rationale: The protein co-purifies with post-synaptic densities in a purification scheme starting from juvenile mouse hippocampus, and is identified by mass spectrometry. 13/11/2017 Pim - The protein is listed in Sup.Table S12 tab "High-confidence PSD".. Experimental description: "juvenile mouse hippocampus"
Gene products: Eif4g2

Annotated activities:
1. activity of Eif4g2 [PMID 25211037]
   occurs in: postsynaptic density (part of hippocampal formation) [PMID 25211037]